Acyl-D-Ala-D-Ala
KEGG compound C11757

Properties:
Formula: C7H11N2O4R

Cross-references:
PubChem: 13921
ChEBI: 2456
